Molecular Pathways: Mucins and Drug Delivery in Cancer
PMC6038927
